SCO6266 regulon
Streptomyces coelicolor A3(2), Abasy Atlas

Activated targets (1):
- SCO6266, ScbA protein: strong evidence
